Organism: Shigella flexneri

Member: Hydrogenase maturation factor HybG, gene hybG (SF3037), UniProt P0AAN0
  Function: Involved in the maturation of [NiFe] hydrogenases. Involved in the biosynthesis of the Fe(CN)(2)CO cofactor. HybG delivers iron-bound CO(2) to HypD where reduction to CO probably occurs. In complex with HypD, accepts the cyanide ligand generated by HypF and HypE, and also coordinates the carbon monoxide ligand.
  Evidence for the pathway: by similarity
Member: Hydrogenase maturation factor HypC, gene hypC (SF2745), UniProt P0AAM6
  Function: Involved in the maturation of [NiFe] hydrogenases. Involved in the biosynthesis of the Fe(CN)(2)CO cofactor. HypC delivers iron-bound CO(2) to HypD where reduction to CO probably occurs. In complex with HypD, accepts the cyanide ligand generated by HypF and HypE, and also coordinates the carbon monoxide ligand.
  Evidence for the pathway: by similarity

Pathway: [NiFe] hydrogenase maturation (protein modification) in Shigella flexneri.
